atraric acid
Homo sapiens, Comparative Toxicogenomics Database, MeSH C480398

Interactions in context:
- atraric acid inhibits the reaction [[6-fluorotestosterone co-treated with Norgestrel] binds to and results in increased activity of AR protein] (PMID 33049310)
- atraric acid binds to and results in increased activity of ESR1 protein (PMID 33049310)
- atraric acid binds to and results in increased activity of ESR2 protein (PMID 33049310)
- atraric acid binds to and results in increased activity of NR1I2 protein (PMID 33049310)
- atraric acid binds to and results in increased activity of PPARG protein (PMID 33049310)
- atraric acid binds to and results in increased activity of THRA protein (PMID 33049310)
